Hypothetical pathway of MIF-2/D-DT-dependent mechanisms in proximal tubule cell regeneration
MIF-2/D-DT enhances proximal tubular cell regeneration through SLPI- and ATF4-dependent mechanisms. Akinobu Ochi, et al. Am J Physiol Renal Physiol. 2017 Sep 1;313(3):F767-F780. PMC6148305, F12

Hypothetical pathway of MIF-2/D-DT-dependent mechanisms in proximal tubule cell regeneration. Our study shows that MIF-2/D-DT treatment enhances expression of its receptors Cd74 and Cd44 in kidney tubular epithelial cells following I/R injury. Moreover, MIF-2/D-DT treatment rapidly (within 1–3 h) activates the transcription factors eIF2α and ATF4, which stimulate cell regeneration through autophagy and the unfolded protein response (UPR). A long-term effect of MIF-2/D-DT treatment (24–36 h) is the stimulation of cell proliferation through SLPI-dependent activation of cyclin D1 and D2. AS, asparagine synthetase.

Possible Homo sapiens genes, matched automatically to the figure's text: CD74, CD44, EIF2A, SLPI, ATF4, CCND1
